Reaction: hydrogencarbonate (MNXM1094693) + acetyl-CoA (MNXM1104266) + ATP (MNXM3) + 2 NADPH (MNXM738702) = CO2 (MNXM13) + ADP (MNXM40333) + 2 NADP(+) (MNXM5) + CoA (MNXM727276) + phosphate (MNXM9) + H2O (WATER)
Not balanced or not checked.

The same reaction in each source database:
- ModelSEED: ATP + 2 NADPH + Acetyl-CoA + 3 H+ + H2CO3 = H2O + 2 NADP + ADP + Phosphate + CoA + CO2

Names: (18:0) Elongase; JM_Cre_190; JM_Cre_191
EC numbers: 2.3.1.-
Source identifiers: ModelSEED rxn33905, ModelSEED rxn33906
MetaNetX MNXR180417
